Data on one enzyme class from the literature (BRENDA) (part 7 of 9)
Reaction: Transfers a segment of a (1->4)-alpha-D-glucan chain to a primary hydroxy group in a similar glucan chain

pH range:
- 3-9; Rhodothermus marinus [Yoon 2008]
- 4.5-6; Streptococcus mutans [Kim 2008]
- 5-9 (more than 60% of enzyme activity remains when assayed at pH 5.0-9.0); Geobacillus mahadia [Mohtar 2016]
- 5-9 (pH 5.0: about 40% of maximal activity, pH 9.0: about 50% of maximal activity); Dickeya chrysanthemi [Lim 2003]
- 5.5-7 (the enzyme shows more than 70% activity between pH 5.5 and 7.0); Paenibacillus sp. SSG-1 [Xu 2016]
- 5.5-7.5 (the enzyme shows at least 80% of maximal activity from pH 5.5 to pH 7.5. The enzyme activity decreases rapidly at pH values lower than 5.5 and higher than 9.0); Rhodothermus marinus [Wang 2019]
- 5.5-8.5 (active at); Vibrio vulnificus [Jo 2015]
- 6.5-11 (about 60% activity at pH 6.5, about 80% activity at pH 7.0, 100% activity at pH 7.5, more than 90% between pH 8.0, and 11.0); Vibrio vulnificus [Li 2019]
- 7-9 (iodine assay); Deinococcus geothermalis, Deinococcus radiodurans [Palomo 2009]
- 8-10 (isozyme BE2 shows nearly half of the maximum activity at pH 10.0); Cyanobacterium sp. [Suzuki 2015]

Temperature optimum:
- 15-20 °C (isozyme BE IIb); Zea mays [Takeda 1993]
- 25 °C; Solanum tuberosum, Oryza sativa, Rhizomucor miehei [Drummond 1972, Vu 2008, Wu 2014]
- 25 °C (assay at); Rhodothermus marinus, Mycobacterium tuberculosis [Jensen 2013, Dkhar 2015]
- 25 °C (isozyme BE IIa); Zea mays [Takeda 1993]
- 25-30 °C; Phaseolus vulgaris [Nozaki 2001]
- 27 °C; Neurospora crassa [Matsumoto 1983]
- 30 °C; Oryza sativa, Dickeya chrysanthemi, Phaseolus vulgaris, Bacillus cereus, Synechocystis sp. PCC 6803 [Smyth 1988, Lim 2003, Takata 2010, Lee 2008b]
- 30 °C (assay at); Bacillus subtilis, Bacillus subtilis subsp. subtilis str. 168, Vigna radiata, Rhodothermus marinus, Homo sapiens, Porphyridium purpureum, Parachlorella kessleri, Oryza sativa, Escherichia coli, Synechococcus elongatus, Cyanobacterium sp., Vibrio vulnificus, Zea mays [Lee 2008a, Le 2009, Ko 2009, Roussel 2012, Sawada 2014, Suzuki 2015, Jo 2015, Li 2015]
- 30 °C (incubated at different temperatures for 30 min at pH 7 in 50 mM citrate buffer); Mycobacterium tuberculosis [Garg 2007]
- 30 °C (the branching enzyme is most active at 30°C and pH 7.5); Bacillus cereus [Takata 2005]
- 30-35 °C; Oryctolagus cuniculus [Gibson 1971]
- 33 °C (isozyme BE I); Zea mays [Takeda 1993]
- 34 °C (iodine assay); Deinococcus geothermalis, Deinococcus radiodurans [Palomo 2009]
- 34 °C (tandem reaction with potato phosphorylase at 38°C); Deinococcus geothermalis [Van Der Vlist 2008]
- 35 °C; Paenibacillus sp. SSG-1, Vibrio vulnificus [Xu 2016, Li 2019]
- 36 °C; Oryza sativa [Smyth 1988]
- 37 °C (assay at); Streptococcus mutans, Solanum tuberosum [Kim 2008, Mukerjea 2013]
- 50 °C; Geobacillus stearothermophilus [Takata 2010]
- 50 °C (the branching enzyme is optimally active at 50°C and pH 7); Anaerobranca gottschalkii [Thiemann 2006]
- 55 °C; Geobacillus mahadia [Mohtar 2016]
- 55 °C (recombinant enzyme); Thermomonospora curvata [Fan 2016]
- 60 °C; Pyrococcus horikoshii, Caldicellulosiruptor bescii, Parageobacillus thermoglucosidasius [Park 2019, Ban 2018]
- 60 °C (assay at); Pyrococcus horikoshii OT3 [Na 2017]
- 65 °C; Rhodothermus marinus [Wang 2019]
- 70 °C (determined by iodine-staining assay); Thermococcus kodakarensis [Murakami 2006]
- 75 °C (soluble and insoluble enzyme form); Aquifex aeolicus [Takata 2003]
- 80 °C; Rhodothermus marinus [Yoon 2008]

Temperature range:
- 10-30 °C (the enzyme displays excellent cold adaptation over a low temperature range of 10-30°C, retaining over 85% of its relative activity); Rhizomucor miehei [Wu 2014]
- 10-55 °C (the enzyme shows more than 50% activity between 10 and 55°C); Paenibacillus sp. SSG-1 [Xu 2016]
- 20-40 °C (more than 70% activity between 20 and 40°C, less than 40% activity at 45°C, less than 10% activity at 50°C); Vibrio vulnificus [Li 2019]
- 20-50 °C (about 50% of maximal activity at 20°C and at 50°C); Dickeya chrysanthemi [Lim 2003]
- 22-45 °C (22°C: about 50% of maximal activity, 45°C: about 60% of maximal activity); Oryctolagus cuniculus [Gibson 1971]
- 25-45 °C (activity range, profile overview); Vibrio vulnificus [Jo 2015]
- 30-40 °C (iodine assay); Deinococcus geothermalis, Deinococcus radiodurans [Palomo 2009]
- 40-60 °C (the enzyme shows more than 70% activity between 40 and 60°C); Geobacillus mahadia [Mohtar 2016]
- 40-90 °C; Rhodothermus marinus [Yoon 2008]
- 50-80 °C (the enzyme has more than 60% activity between 50 and 80°C, 93.85% of maximal activity at 60°C, and 95.61% of maximal activity at 70°C); Rhodothermus marinus [Wang 2019]

pI:
- 6.17 (sequence calculation); Rhizomucor miehei [Wu 2014]

pH stability:
- 3-11 (the enzyme has broad pH stability between pH 3.0 and 11.0 at 4°C, and prefers weakly acidic conditions at high temperatures (85°C). More than 96% of the initial enzyme activity is retained after incubation at pH 3.0-11.0 for 1 h. The enzyme loses all activity when incubated for 15 min at pH 3.0 or 4.0, and its half-life is 14.9 min at pH 5.0. The enzyme retains 72.1% of its initial activity after 1 h at pH 6.0 in sodium citrate buffer); Rhodothermus marinus [Wang 2019]
- 4-8 (relatively stable during 1 h of incubation); Streptococcus mutans [Kim 2008]
- 5 (irreversible inactivation below); Solanum tuberosum [Blennow 1991]
- 5-9 (the enzyme is stable between pH 5.0 and 9.0 where more than 50% of enzyme activity remains after the 30 min of pH treatment); Geobacillus mahadia [Mohtar 2016]
- 5.5-10.5 (more than 50% of activity is retained when the enzyme is incubated at 4°C and pH 5.5-10.5 for 48 h,with the enzyme being most stable at pH 9.5); Vibrio vulnificus [Li 2019]
- 5.5-7.5 (the enzyme is fairly stable between pH 5.5 and 7.5, retaining more than 80% of its activity for 1 h); Paenibacillus sp. SSG-1 [Xu 2016]
- 5.5-9.5 (purified recombinant His-tagged enzyme, fairly stable over the broad pH range, retaining more than 80% of its activity); Rhizomucor miehei [Wu 2014]
- 7-8.5 (4°C, 16 h, less than 10% loss of activity, isoenzyme SBE1); Phaseolus vulgaris [Hamada 2001]
- 7-9 (4°C, 16 h, less than 10% loss of activity, isoenzyme SBE2); Phaseolus vulgaris [Hamada 2001]
- 7-9.5 (4°C, 16 h, less than 10% loss of activity, enzyme form KBE1 and KBE2); Phaseolus vulgaris [Nozaki 2001]
- 7-9.5 (stable); Phaseolus vulgaris [Nozaki 2001]
- 7.3-8.1 (4°C, 16 h, stable); Neurospora crassa [Matsumoto 1983]

Thermal stability:
- the activity is lost after incubation at 50°C for 30 min; Bacillus cereus [Takata 2005]
- when the enzymes are maintained for 15 min at various temperatures ranging from 30°C to 60°C, more than 80% of the original activity was retained up to 47.5°C for PvSBE2, up to 40°C for D15A- and D15E-PvSBE2, up to 42.5°C for R28A- and H24A-PvSBE2, and up to 45°C for R28K-PvSBE2.; Phaseolus vulgaris [Hamada 2007]
- 10-30 °C (pre-incubation of the enzyme for 2 h at different temperatures, following enzyme assay is conducted at 30°C. About 80% activity is retained after pre-incubation at 37°C and 45°C); Mycobacterium tuberculosis [Garg 2007]
- 10-40 °C (purified recombinant enzyme, the enzyme retains about 80% of its activity at 40°C for 30 min, the enzyme displays excellent cold adaptation over a low temperature range of 10-30°C, retaining over 85% of its relative activity within this range); Rhizomucor miehei [Wu 2014]
- 35 °C (pH 8.0, 30 min, stable below); Neurospora crassa [Matsumoto 1983]
- 35 °C (purified recombinant His-tagged isozyme BE3, stable up to); Cyanobacterium sp. [Suzuki 2015]
- 35 °C (the half-life of the enzyme at 35°C is 10 h); Vibrio vulnificus [Li 2019]
- 40 °C (above 40°C enzyme inactivated after incubation time of 1 h); Streptococcus mutans [Kim 2008]
- 40 °C (pH 8.0, 15 min, stable up to, enzyme form KBE1); Phaseolus vulgaris [Nozaki 2001, Hamada 2001]
- 40 °C (purified recombinant His-tagged isozyme BE1, stable up to); Cyanobacterium sp. [Suzuki 2015]
- 45 °C (purified recombinant His-tagged isozyme BE2, stable up to); Cyanobacterium sp. [Suzuki 2015]
- 45 °C (the enzyme retains about 80% of its activity at 0-45° for 1 h); Paenibacillus sp. SSG-1 [Xu 2016]
- 45 °C (with a direct enzyme assay at 45°C the enzyme retains about 45% activity); Mycobacterium tuberculosis [Garg 2007]
- 5-45 °C (no apparent inactivation up to 30°C, about 10% loss of activity at 35°C, about 90% loss of enzyme activity at 50°C); Synechocystis sp. PCC 6803 [Lee 2008b]
- 50 °C (after 1 h incubation at fully active); Deinococcus radiodurans [Palomo 2009]
- 50 °C (pH 8.0, 15 min, stable up to, enzyme form KBE2); Phaseolus vulgaris [Hamada 2001]
- 50-55 °C (in the absence of substrates the branching enzyme is stable at 50°C for more than 6 h. At 55°C the half-life of the branching enzyme is 50 min.); Anaerobranca gottschalkii [Thiemann 2006]
- 50-60 °C (the wild type enzyme retains 100, about 75 and about 25% activity after 15 min at 50, 60 and 65°C, respectively. The enzyme is inactive after 15 min at 70°C. Its melting temperature is 63°C); Parageobacillus thermoglucosidasius [Ban 2018]
- 51 °C (partial inactivation); Solanum tuberosum [Drummond 1972]
- 60 °C (the wild type enzyme shows a half-life of 42.1 min at 60°C and retains less than 20% activity after 2 h at 60°C. Mutant enzyme Q231R shows a half-life of 53.2 min at 60°C and retains about 31% activity after 2 h at 60°C. Mutant enzyme Q231K shows a half-life of 53.6 min at 60°C and retains about 33% activity after 2 h at 60°C. Mutant enzyme T339E shows a half-life of 49.1 min at 60°C and retains about 28% activity after 2 h at 60°C. Mutant enzyme T339D shows a half-life of 50.4 min at 60°C and retains about 23% activity after 2 h at 60°C. Mutant enzyme I571D shows a half-life of 64.2 min at 60°C and retains about 36% activity after 2 h at 60°C); Parageobacillus thermoglucosidasius [Ban 2020b]
- 60-65 °C (after 1 h incubation at 60°C fully active, after 1 h incubation at 65°C only 80% residual activity); Deinococcus geothermalis [Palomo 2009]
- 60-70 °C (the half-life of the enzyme at 60 and 70°C is 24 h and 5 h, respectively); Geobacillus mahadia [Mohtar 2016]
- 70 °C (pH 7.0, 30 min, 10% loss of the soluble enzyme form, 50% loss of the insoluble enzyme form); Aquifex aeolicus [Takata 2003]
- 70-90 °C (the enzyme remains stable at temperatures up to 80°C and has a half-life at 85°C of approximately 31 min. The enzyme is quite stable (for at least 2 h) at 70°C or lower, and 92% of the initial enzyme activity is retained at 80°C for 2 h. Furthermore, the enzyme demonstrates half-lives at 85 and 90°C of 31 min and 2.5 min, respectively); Rhodothermus marinus [Wang 2019]
- 75 °C (fully active after 100 min incubation, half-life time at 80°C 73.7 min, half-life time at 85°C 16.7 min); Rhodothermus marinus [Yoon 2008]
- 85 °C (soluble and insoluble enzyme form, stable up to); Aquifex aeolicus [Takata 2003]
- 90 °C (the protein is stable up to 90°C, the activity decreases gradually during the incubation at 100°C); Thermococcus kodakarensis [Murakami 2006]

Stability:
- stable protein even at high concentrations of chaotropic agents; Thermococcus kodakarensis [Santos 2011]
- the addition of glycerol further increases the thermostability of the enzyme; Parageobacillus thermoglucosidasius [Ban 2017]
- the enzyme shows higher activity in sodium citrate buffer than sodium phosphate buffer at pH 6.0 and higher activity in sodium phosphate buffer than glycine buffer at pH 8.0; Rhodothermus marinus [Wang 2019]
- truncation of the C-terminal extension results in greater stability and solubility than the wild type, as well as a lower sensitivity to the presence of added metal ions; Parageobacillus thermoglucosidasius [Ban 2020a]
- unstable in diluted solutions; Oryctolagus cuniculus [Illingworth Brown 1966]
- urea, 2 M irreversible denaturation; Oryctolagus cuniculus [Gibson 1971]

Storage:
- -20°C, 50 mM glycylglycine buffer, pH 8.0, 5 mM mercaptoethanol, 1 mM EDTA, 0.02% NaN3, 25% glycerol; Neurospora crassa [Matsumoto 1983]
- -20°C, stable for 3 months; Solanum tuberosum [Blennow 1991]
- -80°C, stable in presence of SH-group reducing agents; Solanum tuberosum [Praznik 1992]
- -85°C or 4°C, stable for several months; Escherichia coli [Boyer 1977]
- 0-4°C, 50 mM Tris/HCl buffer, pH 7.5, stable for at least 1 month; Oryctolagus cuniculus [Caudwell 1980]
- 4°C, 10 mM Tris/HCl buffer, pH 7.0, 15 mM mercaptoethanol, stable for several months; Oryctolagus cuniculus [Zimmermann 1983]
- addition of 0.04% (w/v) polyvinyl alcohol 50 K and 1 mM dithiothreitol to the glycine buffer, pH 8.4, leads to long-term stability and; Solanum tuberosum [Mukerjea 2010]
- higher yields of both starch synthase and starch branching enzyme, due to activation of inactive enzymes; Solanum tuberosum [Mukerjea 2010]
- the TK1436 protein shows rapid degradation within 2 to 3 days of storage at 4°C, while the TK1436deltaH protein is stable unter the same conditions; Thermococcus kodakarensis [Murakami 2006]

Crystal structure:
- crystal structure of full-length protein at 2.33 A resolution. The enzyme contains four domains: N1 beta-sandwich, N2 beta-sandwich, a central (beta/alpha)8 domain that houses the catalytic site, and a C-terminal beta-sandwich. The N1 beta-sandwich, which is formed by the first 105 amino acids and superimposes well with the N2 beta-sandwich, has an influence in substrate binding in the amylase assay; Mycobacterium tuberculosis [Pal 2010]
- crystal structures of truncated branching enzyme mutant DELTA112 in complex with linear oligosaccharides maltoheptaose and maltohexaose, X-ray diffraction structure determination and analysis; Escherichia coli [Feng 2015]
- determination of the crystal structure of branching enzyme I at a resolution of 1.9 A by molecular replacement using the Escherichia coli glycogen branching enzyme as a search model. Branching enzyme I is roughly ellipsoidal in shape with two globular domains that form a prominent groove proposed to serve as the alphha-polyglucan-binding site. Amino acid residues Asp344 and Glu399, postulated to play an essential role in catalysis, are located at a central cleft in the groove; Oryza sativa [Noguchi 2011]
- hanging drop method, active N-terminally truncated form missing the first 107 amino acids; Escherichia coli [Hilden 2000]
- in the native state and in complex with glucose and substrate mimetics, to 2.4 A, 2.9 A, and 1.9 A resolution, respectively. The structure encompasses a distorted (beta/alpha)7-barrel juxtaposed to a C-terminal alpha-helical domain, which also participates in the formation of the active-site cleft. The active site comprises two acidic catalytic residues, Glu183 and Asp354, the polarizer His10, aromatic gate-keepers Trp28, Trp270, Trp407, and Trp416 and the residue Tyr233, which is fully conserved among GH13- and GH57-type branching enzymes; Thermococcus kodakarensis [Santos 2011]
- mutant E399Q in complex with maltopentaose at a resolution of 2.2 A. Maltopentaose binds to a hydrophobic pocket formed by the N-terminal helix, carbohydrate-binding module 48, and alpha-amylase domain. In addition, glucose moieties can be observed at molecular surfaces on the N-terminal helix alpha2 and carbohydrate-binding module 48; Oryza sativa [Chaen 2012]
- sitting drop method, 20°C; Oryza sativa [Vu 2008]
- sitting-drop vapor-diffusion method, pH 9.3, crystals belong to P2(1) space group; Pyrococcus horikoshii OT3 [Na 2017]

Cloning:
- complete cDNA sequence for the wild-type gene and the nonsense mutation in which a C to A substitution at base 102 results in a tyrosine (Y) to stop (X) mutation in codon 34 of exon of exon 1; Equus caballus [Ward 2004]
- expressed in Escherichia coli; Bacillus cereus [Takata 2005]
- expressed in Escherichia coli BL21 (DE3); Phaseolus vulgaris [Hamada 2007]
- expressed in Escherichia coli BL21 cells; Parageobacillus thermoglucosidasius [Ban 2017]
- expressed in Escherichia coli BL21 Star (DE3) cells; Geobacillus mahadia [Mohtar 2016]
- expressed in Escherichia coli BL21(DE3) cells; Parageobacillus thermoglucosidasius, Paenibacillus sp. SSG-1, Pyrococcus horikoshii, Caldicellulosiruptor bescii, Rhodothermus marinus, Vibrio vulnificus [Ban 2020a, Ban 2020b, Xu 2016, Park 2019, Ban 2018, Xin 2019, Li 2019, Liu 2017a, Liu 2017b, Wang 2019]
- expressed in Escherichia coli Bl21-CodonPlus(DE3)-RIL and pET21a(+); Thermococcus kodakarensis [Murakami 2006]
- expressed in Escherichia coli DG5alpha; Mycobacterium tuberculosis [Garg 2007]
- expressed in Escherichia coli strain KV832; Ipomoea batatas [Hamada 2006]
- expression in Bacillus subtilis; Geobacillus stearothermophilus, Aquifex aeolicus, Rhodothermus marinus [Choi 2009a, Roussel 2012]
- expression in Escherichia coli; Oryza sativa, Aquifex aeolicus, Bergeriella denitrificans, Zea mays, Mycobacterium tuberculosis, Pyrococcus horikoshii OT3 [Mizuno 2001, Takata 2003, Büttcher 1999, Akasaka 2009, Liu 2012, Pal 2010, Na 2017]
- expression in Escherichia coli AD494; Oryza sativa [Sawada 2009]
- expression in Escherichia coli BL21; Deinococcus geothermalis, Deinococcus radiodurans, Streptococcus mutans, Vigna radiata, Synechocystis sp. PCC 6803 [Palomo 2009, Kim 2008, Ko 2009, Lee 2008b]
- expression in Escherichia coli, chimeric enzymes consisting of part mBE I and mBE II; Zea mays [Kuriki 1997]
- expression in Escherichia coli, full-length enzyme and a truncated enzyme form missing the first 107 amino acids; Escherichia coli [Hilden 2000]
- expression in Escherichia coli, glycogen branching enzyme gene existing in tandem with the glycogen debranching enzyme; Dickeya chrysanthemi [Lim 2003]
- expression in Escherichia coli. Multiple forms of the enzyme exist which differ mainly in the length of a polyglutamic acid repeat at the C-terminus of the protein, SBE A1 to SBE A-6. Expression of an antisense SBE A RNA in transgenic potato; Solanum tuberosum [Jobling 1999]
- expression in mosquito C6/36 cells; Culex pipiens pallens [Xu 2008]
- expression in Saccharomyces cerevisiae, each of the three isoforms is functional in yeast cells; Zea mays [Seo 2002]
- expression of Escherichia coli branching enzyme in caryopses of transgenic Oryza satica results in amylopectin with an increased degree of branching. Expression of Escgerichia coli glgB in rice results in an increase in the short-chain fractions with DP between 6 and 10, which should have a significant effect on retrogradation; Escherichia coli [Kim 2005]
- expression of mSBEIIa in Escherichia coli as Strep-tagged enzyme; Zea mays [Hernandez 2008]
- gene gkgB, recombinant expression of His-tagged enzyme in Escherichia coli strain BL21(DE3); Mycobacterium tuberculosis [Dkhar 2015]
- gene glgB, functional recombinant expression of the bacterial enzyme in Arabidopsis thaliana be2 be3 double mutant leaves, ecotype WS, which is devoid of BE activity and consequently free of starch. The synthesis of a water-insoluble, partly crystalline, amylose-containing starch-like polyglucan is restored in GlgB-expressing transgenic plants, morphology of purified insoluble and soluble polyglucans, phenotype, overview; Escherichia coli [Boyer 2016]

Enzyme: EC 2.4.1.18: 1,4-alpha-glucan branching enzyme.

References:
[Blennow 1991] Blennow, A.; Johansson, G. Isolation of a Q-enzyme with Mr 103000 from potato tubers (1991), Phytochemistry, 30, 437-444.
[Takeda 1993] Takeda, Y.; Guan, H.P.; Preiss, J. Branching of amylose by the branching isoenzymes of maize endosperm (1993), Carbohydr. Res., 240, 253-263.
[Praznik 1992] Praznik, W.; Rammesmayer, G.; Spies, T. Characterization of the 1,4-alpha-D-glucan-branching 6-glycosyltransferase by in vitro synthesis of branched starch polysaccharides (1992), Carbohydr. Res., 227, 171-182.
[Smyth 1988] Smyth, D.A. Some properties of starch branching enzyme from indica rice endosperm (Oryzae sativa L.) (1988), Plant Sci., 57, 1-8.
[Matsumoto 1983] Matsumoto, A.; Kamata, T.; Matsuda, K. Biosynthesis of glycogen in Neurospora crassa. Purification and properties of the branching enzyme (1983), J. Biochem., 94, 451-458.
[Zimmermann 1983] Zimmermann, C.P.; Gold, A.M. Isolation and characterization of glycogen branching enzyme from rabbit liver (1983), Biochemistry, 22, 3387-3392.
[Caudwell 1980] Caudwell, F.B.; Cohen, P. Purification and subunit structure of glycogen-branching enzyme from rabbit skeletal muscle (1980), Eur. J. Biochem., 109, 391-394.
[Boyer 1977] Boyer, C.; Preiss, J. Biosynthesis of bacterial glycogen. Purification and properties of the Escherichia coli b alpha-1,4-glucan: alpha-1,4-glucan 6-glycosyltansferase (1977), Biochemistry, 16, 3693-3699.
[Drummond 1972] Drummond, G.S.; Smith, E.E.; Whelan, W.J. Purification and properties of potato alpha-1,4-glucan. alpha-1,4-Glucan 6-glycosyltransferase (Q-enzyme) (1972), Eur. J. Biochem., 26, 168-176.
[Gibson 1971] Gibson, W.B.; Illingworth Brown, B.; Brown, D.H. Studies of glycogen branching enzyme. Preparation and properties of alpha-1,4-glucan- alpha-1,4-glucan 6-glycosyltransferase and its action on the characteristic polysaccharide of the liver of children with Type IV glycogen storage disease (1971), Biochemistry, 10, 4253-4262.
[Illingworth Brown 1966] Illingworth Brown, B.; Brown, D.H. alpha-1,4-Glucan:alpha-1,4-glucan 6-glycosyltransferase from mammalian muscle (1966), Methods Enzymol., 8, 395-403.
[Mizuno 2001] Mizuno, K.; Kobayashi, E.; Tachibana, M.; Kawasaki, T.; Fujimura, T.; Funane, K.; Kobayashi, M.; Baba, T. Characterization of an isoform of rice starch branching enzyme, RBE4, in developing seeds (2001), Plant Cell Physiol., 42, 349-357.
[Takata 2003] Takata, H.; Ohdan, K.; Takaha, T.; Kuriki, T.; Okada, S. Properties of branching enzyme from hyperthermophilic bacterium, Aquifex aeolicus, and its potential for production of highly-branched cyclic dextrin (2003), J. Appl. Glycosci., 50, 15-20.
[Nozaki 2001] Nozaki, K.; Hamada, S.; Nakamori, T.; Ito, H.; Sagisaka, S.; Yoshida, H.; Takeda, Y.; Honma, M.; Matsui, H. Major isoforms of starch branching enzymes in premature seeds of kidney bean (Phaseolus vulgaris L.) (2001), Biosci. Biotechnol. Biochem., 65, 1141-1148.
[Jobling 1999] Jobling, S.A.; Schwall, G.P.; Westcott, R.J.; Sidebottom, C.M.; Debet, M.; Gidley, M.J.; Jeffcoat, R.; Safford, R. A minor form of starch branching enzyme in potato (Solanum tuberosum L.) tubers has a major effect on starch structure: cloning and characterisation of multiple forms of SBE A (1999), Plant J., 18, 163-171.
[Kuriki 1997] Kuriki, T.; Stewart, D.C.; Preiss, J. Construction of chimeric enzymes out of maize endosperm branching enzymes I and II: activity and properties (1997), J. Biol. Chem., 272, 28999-29004.
[Hilden 2000] Hilden, I.; Leggio, L.L.; Larsen, S.; Poulsen, P. Characterization and crystallization of an active N-terminally truncated form of the Escherichia coli glycogen branching enzyme (2000), Eur. J. Biochem., 267, 2150-2155.
[Hamada 2001] Hamada, S.; Nozaki, K.; Ito, H.; Yoshimoto, Y.; Yoshida, H.; Hiraga, S.; Onodera, S.; Honma, M.; Takeda, Y.; Matsui, H. Two starch-branching-enzyme isoforms occur in different fractions of developing seeds of kidney bean (2001), Biochem. J., 359, 23-34.
[Büttcher 1999] Büttcher, V.; Quanz, M.; Willmitzer, L. Molecular cloning, functional expression and purification of a glucan branching enzyme from Neisseria denitrificans(1) (1999), Biochim. Biophys. Acta, 1432, 406-412.
[Seo 2002] Seo, B.S.; Kim, S.; Scott, M.P.; Singletary, G.W.; Wong, K.S.; James, M.G.; Myers, A.M. Functional interactions between heterologously expressed starch-branching enzymes of maize and the glycogen synthases of Brewer's yeast (2002), Plant Physiol., 128, 1189-1199.
[Lim 2003] Lim, W.J.; Park, S.R.; Kim, M.K.; An, C.L.; Yun, H.J.; Hong, S.Y.; Kim, E.J.; Shin, E.C.; Lee, S.W.; Lim, Y.P.; Yun, H.D. Cloning and characterization of the glycogen branching enzyme gene existing in tandem with the glycogen debranching enzyme from Pectobacterium chrysanthemi PY35 (2003), Biochem. Biophys. Res. Commun., 300, 93-101.
[Ward 2004] Ward, T.L.; Valberg, S.J.; Adelson, D.L.; Abbey, C.A.; Binns, M.M.; Mickelson, J.R. Glycogen branching enzyme (GBE1) mutation causing equine glycogen storage disease IV (2004), Mamm. Genome, 15, 570-577.
[Kim 2005] Kim, W.S.; Kim, J.; Krishnan, H.B.; Nahm, B.H. Expression of Escherichia coli branching enzyme in caryopses of transgenic rice results in amylopectin with an increased degree of branching (2005), Planta, 220, 689-695.
[Thiemann 2006] Thiemann, V.; Saake, B.; Vollstedt, A.; Schaefer, T.; Puls, J.; Bertoldo, C.; Freudl, R.; Antranikian, G. Heterologous expression and characterization of a novel branching enzyme from the thermoalkaliphilic anaerobic bacterium Anaerobranca gottschalkii (2006), Appl. Microbiol. Biotechnol., 72, 60-71.
[Hamada 2006] Hamada, T.; Kim, S.H.; Shimada, T. Starch-branching enzyme I gene (IbSBEI) from sweet potato (Ipomoea batatas); molecular cloning and expression analysis (2006), Biotechnol. Lett., 28, 1255-1261.
[Takata 2005] Takata, H.; Kato, T.; Takagi, M.; Imanaka, T. Cyclization reaction catalyzed by Bacillus cereus branching enzyme, and the structure of cyclic glucan produced by the enzyme from amylose (2005), J. Appl. Glycosci., 52, 359-365.
[Murakami 2006] Murakami, T.; Kanai, T.; Takata, H.; Kuriki, T.; Imanaka, T. A novel branching enzyme of the GH-57 family in the hyperthermophilic archaeon Thermococcus kodakaraensis KOD1 (2006), J. Bacteriol., 188, 5915-5924.
[Hamada 2007] Hamada, S.; Ito, H.; Ueno, H.; Takeda, Y.; Matsui, H. The N-terminal region of the starch-branching enzyme from Phaseolus vulgaris L. is essential for optimal catalysis and structural stability (2007), Phytochemistry, 68, 1367-1375.
[Garg 2007] Garg, S.K.; Alam, M.S.; Kishan, K.V.; Agrawal, P. Expression and characterization of alpha-(1,4)-glucan branching enzyme Rv1326c of Mycobacterium tuberculosis H37Rv (2007), Protein Expr. Purif., 51, 198-208.
[Lee 2008a] Lee, C.K.; Le, Q.T.; Kim, Y.H.; Shim, J.H.; Lee, S.J.; Park, J.H.; Lee, K.P.; Song, S.H.; Auh, J.H.; Lee, S.J.; Park, K.H. Enzymatic synthesis and properties of highly branched rice starch amylose and amylopectin cluster (2008), J. Agric. Food Chem., 56, 126-131.
[Hernandez 2008] Hernandez, J.M.; Gaborieau, M.; Castignolles, P.; Gidley, M.J.; Myers, A.M.; Gilbert, R.G. Mechanistic investigation of a starch-branching enzyme using hydrodynamic volume SEC analysis (2008), Biomacromolecules, 9, 954-965.
[Palomo 2009] Palomo, M.; Kralj, S.; van der Maarel, M.J.; Dijkhuizen, L. The unique branching patterns of Deinococcus glycogen branching enzymes are determined by their N-terminal domains (2009), Appl. Environ. Microbiol., 75, 1355-1362.
[Takata 2010] Takata, H.; Akiyama, T.; Kajiura, H.; Kakutani, R.; Furuyashiki, T.; Tomioka, E.; Kojima, I.; Kuriki, T. Application of branching enzyme in starch processing (2010), Biocatal. Biotransform., 28, 60-63.
[Vu 2008] Vu, N.T.; Shimada, H.; Kakuta, Y.; Nakashima, T.; Ida, H.; Omori, T.; Nishi, A.; Satoh, H.; Kimura, M. Biochemical and crystallographic characterization of the starch branching enzyme I (BEI) from Oryza sativa L (2008), Biosci. Biotechnol. Biochem., 72, 2858-2866.
[Akasaka 2009] Akasaka, T.; Vu, N.T.; Chaen, K.; Nishi, A.; Satoh, H.; Ida, H.; Omori, T.; Kimura, M. The action of rice branching enzyme I (BEI) on starches (2009), Biosci. Biotechnol. Biochem., 73, 2516-2518.
[Le 2009] Le, Q.; Lee, C.; Kim, Y.; Lee, S.; Zhang, R.; Withers, S.; Kim, Y.; Auh, J.; Park, K. Amylolytically-resistant tapioca starch modified by combined treatment of branching enzyme and maltogenic amylase (2009), Carbohydr. Polym., 75, 9-14.
[Choi 2009a] Choi, S.S.; Danielewska-Nikiel, B.; Kojima, I.; Takata, H. Safety evaluation of 1,4-alpha-glucan branching enzymes from Bacillus stearothermophilus and Aquifex aeolicus expressed in Bacillus subtilis (2009), Food Chem. Toxicol., 47, 2044-2051.
[Kim 2008] Kim, E.; Ryu, S.; Bae, H.; Huong, N.; Lee, S. Biochemical characterisation of a glycogen branching enzyme from Streptococcus mutans: Enzymatic modification of starch (2008), Food Chem., 110, 979-984.
[Ko 2009] Ko, Y.T.; Chung, P.S.; Shih, Y.C.; Chang, J.W. Cloning, characterization, and expression of mungbean (Vigna radiata L.) starch branching enzyme II cDNA in Escherichia coli (2009), J. Agric. Food Chem., 57, 871-879.
[Lee 2008b] Lee, B.H.; Yoo, Y.H.; Ryu, J.H.; Kim, T.J.; Yoo, S.H. Heterologous expression and characterization of glycogen branching enzyme from Synechocystis sp. PCC6803 (2008), J. Microbiol. Biotechnol., 18, 1386-1392.
[Yoon 2008] Yoon, S.A.; Ryu, S.I.; Lee, S.B.; Moon, T.W. Purification and characterization of branching specificity of a novel extracellular amylolytic enzyme from marine hyperthermophilic Rhodothermus marinus (2008), J. Microbiol. Biotechnol., 18, 457-464.
[Van Der Vlist 2008] Van Der Vlist, J.; Reixach, M.; Van Der Maarel, M.; Dijkhuizen, L.; Schouten, A.; Loos, K. Synthesis of branched polyglucans by the tandem action of potato phosphorylase and deinococcus geothermalis glycogen branching enzyme (2008), Macromol. Rapid Commun., 29, 1293-1297.
[Xu 2008] Xu, Y.; Yang, M.; Sun, J.; Qian, J.; Zhang, D.; Sun, Y.; Ma, L.; Zhu, C. Glycogen branching enzyme: a novel deltamethrin resistance-associated gene from Culex pipiens pallens (2008), Parasitol. Res., 103, 449-458.
[Sawada 2009] Sawada, T.; Francisco, P.B.; Aihara, S.; Utsumi, Y.; Yoshida, M.; Oyama, Y.; Tsuzuki, M.; Satoh, H.; Nakamura, Y. Chlorella starch branching enzyme II (BEII) can complement the function of BEIIb in rice endosperm (2009), Plant Cell Physiol., 50, 1062-1074.
[Chaen 2012] Chaen, K.; Noguchi, J.; Omori, T.; Kakuta, Y.; Kimura, M. Crystal structure of the rice branching enzyme I (BEI) in complex with maltopentaose (2012), Biochem. Biophys. Res. Commun., 424, 508-511.
[Liu 2012] Liu, F.; Romanova, N.; Lee, E.A.; Ahmed, R.; Evans, M.; Gilbert, E.P.; Morell, M.K.; Emes, M.J.; Tetlow, I.J. Glucan affinity of starch synthase IIa determines binding of starch synthase I and starch branching enzyme IIb to starch granules (2012), Biochem. J., 448, 373-387.
[Roussel 2012] Roussel, X.; Lancelon-Pin, C.; Vikso-Nielsen, A.; Rolland-Sabate, A.; Grimaud, F.; Potocki-Veronese, G.; Buleon, A.; Putaux, J.L.; DHulst, C. Characterization of substrate and product specificity of the purified recombinant glycogen branching enzyme of Rhodothermus obamensis (2012), Biochim. Biophys. Acta, 1830, 2167-2177.
[Mukerjea 2010] Mukerjea, R.; Falconer, D.J.; Yoon, S.H.; Robyt, J.F. Large-scale isolation, fractionation, and purification of soluble starch-synthesizing enzymes: starch synthase and branching enzyme from potato tubers (2010), Carbohydr. Res., 345, 1555-1563.
[Noguchi 2011] Noguchi, J.; Chaen, K.; Vu, N.T.; Akasaka, T.; Shimada, H.; Nakashima, T.; Nishi, A.; Satoh, H.; Omori, T.; Kakuta, Y.; Kimura, M. Crystal structure of the branching enzyme I (BEI) from Oryza sativa L with implications for catalysis and substrate binding (2011), Glycobiology, 21, 1108-1116.
[Pal 2010] Pal, K.; Kumar, S.; Sharma, S.; Garg, S.K.; Alam, M.S.; Xu, H.E.; Agrawal, P.; Swaminathan, K. Crystal structure of full-length Mycobacterium tuberculosis H37Rv glycogen branching enzyme: insights of N-terminal beta-sandwich in substrate specificity and enzymatic activity (2010), J. Biol. Chem., 285, 20897-20903.
[Santos 2011] Santos, C.; Tonoli, C.; Trindade, D.; Betzel, C.; Takata, H.; Kuriki, T.; Kanai, T.; Imanaka, T.; Arni, R.; Murakami, M. Structural basis for branching-enzyme activity of glycoside hydrolase family 57: Structure and stability studies of a novel branching enzyme from the hyperthermophilic archaeon Thermococcus kodakaraensis KOD1 (2011), Proteins, 79, 547-557.
[Sawada 2014] Sawada, T.; Nakamura, Y.; Ohdan, T.; Saitoh, A.; Francisco, P.B.; Suzuki, E.; Fujita, N.; Shimonaga, T.; Fujiwara, S.; Tsuzuki, M.; Colleoni, C.; Ball, S. Diversity of reaction characteristics of glucan branching enzymes and the fine structure of alpha-glucan from various sources (2014), Arch. Biochem. Biophys., 562, 9-21.
[Jensen 2013] Jensen, S.; Larsen, F.; Bandsholm, O.; Blennow, A. Stabilization of semi-solid-state starch by branching enzyme-assisted chain-transfer catalysis at extreme substrate concentration (2013), Biochem. Eng. J., 72, 1-10.
[Feng 2015] Feng, L.; Fawaz, R.; Hovde, S.; Gilbert, L.; Chiou, J.; Geiger, J.H. Crystal structures of Escherichia coli branching enzyme in complex with linear oligosaccharides (2015), Biochemistry, 54, 6207-6218.
[Suzuki 2015] Suzuki, R.; Koide, K.; Hayashi, M.; Suzuki, T.; Sawada, T.; Ohdan, T.; Takahashi, H.; Nakamura, Y.; Fujita, N.; Suzuki, E. Functional characterization of three (GH13) branching enzymes involved in cyanobacterial starch biosynthesis from Cyanobacterium sp. NBRC 102756 (2015), Biochim. Biophys. Acta, 1854, 476-484.
[Mukerjea 2013] Mukerjea, R.; Gray, A.N.; Robyt, J.F. Significant increases in potato starch-synthase and starch-branching-enzyme activities by dilution with buffer containing dithiothreitol and polyvinyl alcohol 50 K (2013), Carbohydr. Res., 367, 25-28.
[Jo 2015] Jo, H.J.; Park, S.; Jeong, H.G.; Kim, J.W.; Park, J.T. Vibrio vulnificus glycogen branching enzyme preferentially transfers very short chains: N1 domain determines the chain length transferred (2015), FEBS Lett., 589, 1089-1094.
[Wu 2014] Wu, S.; Liu, Y.; Yan, Q.; Jiang, Z. Gene cloning, functional expression and characterisation of a novel glycogen branching enzyme from Rhizomucor miehei and its application in wheat breadmaking (2014), Food Chem., 159, 85-94.
[Dkhar 2015] Dkhar, H.K.; Gopalsamy, A.; Loharch, S.; Kaur, A.; Bhutani, I.; Saminathan, K.; Bhagyaraj, E.; Chandra, V.; Swaminathan, K.; Agrawal, P.; Parkesh, R.; Gupta, P. Discovery of Mycobacterium tuberculosis alpha-1,4-glucan branching enzyme (GlgB) inhibitors by structure- and ligand-based virtual screening (2015), J. Biol. Chem., 290, 76-89.
[Boyer 2016] Boyer, L.; Roussel, X.; Courseaux, A.; Ndjindji, O.; Lancelon-Pin, C.; Putaux, J.; Tetlow, I.; Emes, M.; Pontoire, B.; D Hulst, C.; Wattebled, F. Expression of Escherichia coli glycogen branching enzyme in an Arabidopsis mutant devoid of endogenous starch branching enzymes induces the synthesis of starch-like polyglucans (2016), Plant Cell Environ., 39, 1432-1447.
[Li 2015] Li, C.; Wu, A.; Go, R.; Malouf, J.; Turner, M.; Malde, A.; Mark, A.; Gilbert, R. The characterization of modified starch branching enzymes: toward the control of starch chain-length distributions (2015), PLoS ONE, 10, e0125507.
[Fan 2016] Fan, Q.; Xie, Z.; Zhan, J.; Chen, H.; Tian, Y. A glycogen branching enzyme from Thermomonospora curvata: characterization and its action on maize starch (2016), Starch Staerke, 68, 355-364.
[Na 2017] Na, S.; Park, M.; Jo, I.; Cha, J.; Ha, N. Structural basis for the transglycosylase activity of a GH57-type glycogen branching enzyme from Pyrococcus horikoshii (2017), Biochem. Biophys. Res. Commun., 484, 850-856 .
[Ban 2020a] Ban, X.; Li, C.; Zhang, Y.; Gu, Z.; Cheng, L.; Hong, Y.; Li, Z. Importance of C-terminal extension in thermophilic 1,4-alpha-glucan branching enzyme from Geobacillus thermoglucosidans STB02 (2020), Appl. Biochem. Biotechnol., 190, 1010-1022 .
[Ban 2020b] Ban, X.; Wu, J.; Kaustubh, B.; Lahiri, P.; Dhoble, A.S.; Gu, Z.; Li, C.; Cheng, L.; Hong, Y.; Tong, Y.; Li, Z. Additional salt bridges improve the thermostability of 1,4-alpha-glucan branching enzyme (2020), Food Chem., 316, 126348 .
[Xu 2016] Xu, Q.; Cao, Y.; Ma, X.; Liu, L.; Wu, H.; Song, T.; Xu, H.; Qiao, D.; Cao, Y. Purification and characterization of a novel glycogen branching enzyme from Paenibacillus sp. SSG-1 and its application in wheat bread making (2016), Food Sci. Technol. Res., 22, 655-664 .
[Park 2019] Park, I.; Park, M.; Yoon, N.; Cha, J. Comparison of the structural properties and nutritional fraction of corn starch treated with thermophilic GH13 and GH57 alpha-glucan branching enzymes (2019), Foods, 8, 452 .
[Ban 2017] Ban, X.; Dhoble, A.S.; Li, C.; Zhang, Y.; Gu, Z.; Cheng, L.; Hong, Y.; Li, Z. Potassium and sodium ions enhance the activity and thermostability of 1,4-alpha-glucan branching enzyme from Geobacillus thermoglucosidasius in the presence of glycerol (2017), Int. J. Biol. Macromol., 102, 712-717 .
[Ban 2018] Ban, X.; Liu, Y.; Zhang, Y.; Gu, Z.; Li, C.; Cheng, L.; Hong, Y.; Dhoble, A.S.; Li, Z. Thermostabilization of a thermophilic 1,4-alpha-glucan branching enzyme through C-terminal truncation (2018), Int. J. Biol. Macromol., 107, 1510-1518 .
[Xin 2019] Xin, C.; Ban, X.; Gu, Z.; Li, C.; Cheng, L.; Hong, Y.; Li, Z. Non-classical secretion of 1,4-alpha-glucan branching enzymes without signal peptides in Escherichia coli (2019), Int. J. Biol. Macromol., 132, 759-765 .
[Li 2019] Li, L.; Su, L.; Hu, F.; Chen, S.; Wu, J. Recombinant expression and characterization of the glycogen branching enzyme from Vibrio vulnificus and its application in starch modification (2019), Int. J. Biol. Macromol., 155, 987-994 .
[Liu 2017a] Liu, Y.; Li, C.; Gu, Z.; Xin, C.; Cheng, L.; Hong, Y.; Li, Z. Alanine 310 is important for the activity of 1,4-alpha-glucan branching enzyme from Geobacillus thermoglucosidans STB02 (2017), Int. J. Biol. Macromol., 97, 156-163 .
[Liu 2017b] Liu, Y.; Ban, X.; Li, C.; Gu, Z.; Cheng, L.; Hong, Y.; Li, Z. Met349 mutations enhance the activity of 1,4-alpha-glucan branching enzyme from Geobacillus thermoglucosidans STB02 (2017), J. Agric. Food Chem., 65, 5674-5680 .
[Mohtar 2016] Mohtar, N.S.; Abdul Rahman, M.B.; Raja Abd Rahman, R.N.; Leow, T.C.; Salleh, A.B.; Mat Isa, M.N. Expression and characterization of thermostable glycogen branching enzyme from Geobacillus mahadia Geo-05 (2016), PeerJ, 4, e2714 .
[Wang 2019] Wang, Z.; Xin, C.; Li, C.; Gu, Z.; Cheng, L.; Hong, Y.; Ban, X.; Li, Z. Expression and characterization of an extremely thermophilic 1,4-alpha-glucan branching enzyme from Rhodothermus obamensis STB05 (2019), Protein Expr. Purif., 164, 105478 .